# 2-dehydro-L-idonate:NADP+ 5-oxidoreductase
KEGG reaction R08878

Equation
2-Dehydro-L-idonate + NADP+ <=> 2,5-Didehydro-D-gluconate + NADPH + H+

Compounds
* NADPH (C00005, C21H30N7O17P3)
* NADP+ (C00006, C21H29N7O17P3)
* H+ (C00080, H)
* 2,5-Didehydro-D-gluconate (C02780, C6H8O7)
* 2-Dehydro-L-idonate (C15673, C6H10O7)

Substrate-product pairs
* NADPH / NADP+ (RC00001)
* 2,5-Didehydro-D-gluconate / 2-Dehydro-L-idonate (RC00089)

Enzymes
* 2,5-didehydrogluconate reductase (2-dehydro-D-gluconate-forming) (EC 1.1.1.274)
* 2,5-didehydrogluconate reductase (2-dehydro-L-gulonate-forming) (EC 1.1.1.346)

Orthologs
* 2,5-diketo-D-gluconate reductase A (dkgA, K06221): E. coli dkgA
